MNXR126347: Cob(I)alamin adenosyltransferase

Reaction: adenosylcob(III)alamin (MNXM1104551) + triphosphate (MNXM332) = Cbl (MNXM1104756) + H(+) (MNXM1) + ATP (MNXM3)
Mass and charge balanced.
Compounds:
- adenosylcob(III)alamin (MNXM1104551; chebi:18408), C72H100CoN18O17P, charge 0, SMILES CC1=CC2=C(C=C1C)[N+]1=CN2[C@H]2O[C@H](CO)[C@@H](OP(=O)([O-])O[C@H](C)CNC(=O)CC[C@@]3(C)C4=C(C)C5=[N+]6C(=CC7=[N+]8C(=C(C)C9=[N+]%10[C@@](C)([C@@H]([C@@H]3CC(N)=O)N4[Co-3]168%10C[C@H]1O[C@@H](N3C=NC4=C3N=CN=C4N)[C@H](O)[C@@H]1O)[C@@](C)(CC(N)=O)[C@@H]9CCC(N)=O)[C@@](C)(CC(N)=O)[C@@H]7CCC(N)=O)C(C)(C)[C@@H]5CCC(N)=O)[C@H]2O
- triphosphate (MNXM332; chebi:18036), O10P3, charge -5, SMILES O=P([O-])([O-])OP(=O)([O-])OP(=O)([O-])[O-]
- Cbl (MNXM1104756; seedM:cpd00635), C62H87CoN13O14P, charge -2, SMILES CC1=C(C)C=C2C(=C1)N1C=[N+]2[C@H]2O[C@H](CO)[C@@H](OP(=O)([O-])O[C@H](C)CNC(=O)CC[C@@]3(C)C4=C(C)C5=[N+]6C(=CC7=C(CCC(N)=O)[C@](C)(CC(N)=O)C8=C(C)C9=[N+]%10[C@@](C)([C@@H]([C@@H]3CC(N)=O)N4[Co-4]16%10N78)[C@@](C)(CC(N)=O)[C@@H]9CCC(N)=O)C(C)(C)[C@@H]5CCC(N)=O)[C@H]2O
- H(+) (MNXM1; mnx:PROTON), H, charge 1, SMILES [H+]
- ATP (MNXM3; chebi:30616), C10H12N5O13P3, charge -4, SMILES NC1=NC=NC2=C1N=CN2[C@@H]1O[C@H](COP(=O)([O-])OP(=O)([O-])OP(=O)([O-])[O-])[C@@H](O)[C@H]1O
EC numbers: 2.5.1.154 (corrinoid adenosyltransferase EutT); 2.5.1.17 (corrinoid adenosyltransferase)

The same reaction in each source database:
- BiGG CBLAT (Cob(I)alamin adenosyltransferase): Adenosylcobalamin + Inorganic triphosphate = ATP C10H12N5O13P3 + Cob(I)alamin + H+
- BiGG CBLATm (Cob(I)alamin adenosyltransferase, mitochondrial): Adenosylcobalamin + Inorganic triphosphate = ATP C10H12N5O13P3 + H+ + Cob(I)alamin
- KEGG R01492 (ATP:cob(I)alamin Co-beta-adenosyltransferase): ATP + Cob(I)alamin <=> Triphosphate + Cobamide coenzyme
- SABIO-RK 1665: ATP + Cob(I)alamin = Triphosphate + Coenzyme B12
- ModelSEED rxn01084 (ATP:cob(I)alamin Co-beta-adenosyltransferase; Aquacob(I)alamin adenosyltransferase; Cob(I)alamin adenosyltransferase; cob(I)alamin adenosyltransferase): ATP + Cbl = Calomide + Triphosphate
- ModelSEED rxn08194 (ATP:cob(I)alamin Co-beta-adenosyltransferase; Aquacob(I)alamin adenosyltransferase; Cob(I)alamin adenosyltransferase; R01492; cob(I)alamin adenosyltransferase): ATP + Cbl = Calomide + Triphosphate
